TLCD3B: pathway-derived functional interactions
Reactome functional interaction network. Organism: Homo sapiens.

- TLCD3B is acted on by [expression control] HNF4A.